Organism: Bacillus clausii KSM-K16
Source: RegPrecise 3
Regulator type: RNA regulatory element
Size: 2 genes in 2 operons
Method: comparative genomics reconstruction; positions are relative to the first gene's start codon

Regulated operons:
Operon serA
  Element: GCTAAAAACGATGAT... at -274 (score 96.6)
  serA (ABC1843): D-3-phosphoglycerate dehydrogenase (EC 1.1.1.95)
Operon serS2
  Element: CATCAGGCCAATGAA... at -214 (score 54)
  serS2 (ABC1428): Seryl-tRNA synthetase (EC 6.1.1.11)

Regulon: T-box(Ser) regulon
Biological process: Amino acid metabolism
Effector: Ser-tRNA
Regulator family: RF00230
Regulog: T-box(Ser) - Bacillales
